Organism: Ralstonia
Source: RegPrecise 3
Regulator type: Transcription factor
Genomes: Ralstonia solanacearum GMI1000 (5 genes); Ralstonia eutropha H16 (10 genes); Ralstonia pickettii 12J (5 genes)
Most common sites: ACCGGTCAGACCACG, ACTGGTCATACCAGT, ACTGGTCTGACCAGT, AATTATCAGACCAGT, ACCAGTATGACCAGA, ACTGGTATGACCAGT

Regulated gene orthologs, most conserved first:
- ureR (Transcriptional regulator, GntR family): 3 of 3 genomes (RS01502, H16_B2456, Rpic_0016)
- ureA (amino acid ABC transporter, periplasmic substrate-binding protein): 2 of 3 genomes (RS01501, Rpic_0017)
- ureB (Amino acid ABC transporter, permease protein): 2 of 3 genomes (RS01500, Rpic_0018)
- ureC (Amino acid ABC transporter, permease protein): 2 of 3 genomes (RS01499, Rpic_0019)
- ureD (Amino acid ABC transporter, ATP-binding protein): 2 of 3 genomes (RS01498, Rpic_0020)
- h16_B2466 (ABC-type transporter, periplasmic component: PepT family): 1 of 3 genomes (H16_B2466)
- h16_B2465 (ABC-type transporter, permease component: PepT family): 1 of 3 genomes (H16_B2465)
- h16_B2464 (ABC-type transporter, permease component: PepT family): 1 of 3 genomes (H16_B2464)
- h16_B2463 (ABC-type transporter, duplicated ATPase domains:PepT family): 1 of 3 genomes (H16_B2463)
- h16_B2462 (Putative MFS transporter): 1 of 3 genomes (H16_B2462)
- aimE (aliphatic amidase): 1 of 3 genomes (H16_B2459)
- h16_B2458 (outer membrane protein (porin)): 1 of 3 genomes (H16_B2458)
- ureH (Ureidoglycolate hydrolase (EC 3.5.3.19)): 1 of 3 genomes (H16_B2455)
- dctA (C4-dicarboxylate transporter): 1 of 3 genomes (H16_B2454)

Regulog: UreR - Ralstonia
Regulator family: GntR/Others
